A KEGG ortholog group

## Reactions catalysed
* GDP-mannose + D-Glc-beta-(1->4)-Glc-alpha-1-diphospho-ditrans,octacis-undecaprenol <=> GDP + D-Man-alpha-(1->3)-D-Glc-beta-(1->4)-D-Glc-alpha-1-diphospho-ditrans,octacis-undecaprenol (R09733)

## Pathways
* Exopolysaccharide biosynthesis (map00543)

## Functional classification
* KEGG Orthology (KO) > Brite Hierarchies > Protein families: metabolism > Glycosyltransferases
* Enzymes > 2. Transferases > 2.4  Glycosyltransferases > 2.4.1  Hexosyltransferases > 2.4.1.252  GDP-mannose:cellobiosyl-diphosphopolyprenol alpha-mannosyltransferase
* Glycosyltransferases > Polysaccharide > Bacterial polysaccharide (excluding LPS)
* Glycosyltransferase reactions [br08203.html] > Mannosyltransferase reactions

Name of this ortholog: alpha-1,3-mannosyltransferase
KEGG ortholog K13657
Symbol: gumH, aceA
EC: 2.4.1.252

## Cross-references
* COG: COG0438
* CAZy: GT4

## References
* Petroni EA and Ielpi L. Isolation and nucleotide sequence of the GDP-mannose:cellobiosyl-diphosphopolyprenol alpha-mannosyltransferase gene from Acetobacter xylinum. J Bacteriol 178:4814-21 (1996) PMID:8759843
* Katzen F et al. Xanthomonas campestris pv. campestris gum mutants: effects on xanthan biosynthesis and plant virulence. J Bacteriol 180:1607-17 (1998) PMID:9537354
